A KEGG ortholog group

[Diseases]
* Lissencephaly (H00268)

[Functional classification]
* KEGG Orthology (KO) > Brite Hierarchies > Protein families: signaling and cellular processes > Cytoskeleton proteins
* Cytoskeleton proteins > Eukaryotic cytoskeleton proteins > Microtubules > Tubulin-binding proteins > Others

The ortholog described above: microtuble-actin crosslinking factor 1
KEGG ortholog K19827
Symbol: MACF1

[Genes in model organisms]
* Homo sapiens (human): MACF1
* Mus musculus (house mouse): Macf1
* Rattus norvegicus (rat): Macf1
* Danio rerio (zebrafish): macf1a

[References]
* Zaoui K et al. ErbB2 receptor controls microtubule capture by recruiting ACF7 to the plasma membrane of migrating cells. Proc Natl Acad Sci U S A 107:18517-22 (2010) PMID:20937854
